Text mining of the figure suggests these Homo sapiens genes: PDE4A, PDE4D, PDE4B, PDE4C, BAX, CHMP2A, ATF2, CREB5, CREB3, CREB3L3, ATF1, CREB1, CREM, CREB3L2, CREB3L1, CREB3L4, BDNF

Caption: The possible mechanisms whereby roflumilast reverses AD-related memory loss and depression. Roflumilast not only improves learning and memory but also attenuates depression-like behavior in AD mice, most likely via the PDE4-mediated cAMP/CREB/BDNF signaling pathway, in which Bcl-2/Bax may also be involved. More specifically, roflumilast inhibits PDE4, in particular PDE4B and PDE4D, leading to accumulation of cAMP and subsequent increases in pCREB, BDNF, and Bcl2/Bax in the brain. Therefore, roflumilast can be a therapeutic agent for AD, in particular the comorbidity of memory deficits and depression.
Paper: The Phosphodiesterase-4 Inhibitor Roflumilast, a Potential Treatment for the Comorbidity of Memory Loss and Depression in Alzheimer’s Disease: A Preclinical Study in APP/PS1 Transgenic Mice. Hao Wang, et al. Int J Neuropsychopharmacol. 2020 Oct;23(10):700-711. PMC7727475, Figure 9
Pathway figure: Possible mechanisms whereby roflumilast reverses AD-related memory loss and depression
